Clay
Gallus gallus, Comparative Toxicogenomics Database, MeSH D000077215

Clay analog results in decreased expression of mRNA:
- HIF1A, HMOX1 (PMID 23922676)

Clay analog results in increased expression of mRNA:
- CLDN5 (PMID 23922676)

Interactions in context:
- [Clay analog co-treated with deoxynivalenol] results in increased expression of CLDN1 mRNA (PMID 23922676)
- [Clay analog co-treated with deoxynivalenol] results in increased expression of CLDN5 mRNA (PMID 23922676)
- [Clay analog co-treated with deoxynivalenol] results in decreased expression of HIF1A mRNA (PMID 23922676)
- [Clay analog co-treated with deoxynivalenol] results in decreased expression of HMOX1 mRNA (PMID 23922676)
- [Clay analog co-treated with deoxynivalenol] results in increased expression of TJP1 mRNA (PMID 23922676)
- [Clay analog co-treated with deoxynivalenol] results in increased expression of TJP2 mRNA (PMID 23922676)
